Pou3f4 (MGI:MGI:101894)
GO-CAM causal activity model. Organism: Mus musculus.

Annotated activities:
- Pou3f4 acts causally upstream of or within inner ear development (results in development of semicircular canal) [PMID 15655183]
- Pou3f4 acts causally upstream of or within inner ear development [PMID 10587581]
- Pou3f4 acts causally upstream of or within sensory perception of sound [PMID 15574296]
- Pou3f4 acts causally upstream of or within forebrain neuron differentiation (occurs in corpus striatum; results in acquisition of features of CNS neuron (sensu Vertebrata)) [PMID 9889200]
- Pou3f4 has sequence-specific DNA binding [PMID 17141158]
Other statements:
- Pou3f4 (located in intracellular anatomical structure) [PMID 10868931]